MIR7704 (Homo sapiens): relations recorded in Comparative Toxicogenomics Database

MIR7704 is affected by Licochalcone B [PMID 33647349]; paracetamol [PMID 28545106, 29067470]; progesterone [PMID 30328349]; sodium arsenite [PMID 29207610].